Pathway: L-threonine biosynthesis
Organism: Eremothecium gossypii (strain ATCC 10895 / CBS 109.51 / FGSC 9923 / NRRL Y-1056) (Yeast) (Ashbya gossypii)

Class: Amino-acid biosynthesis

Sub-pathway: L-threonine from L-aspartate
Step 5 of 5: Threonine synthase, gene THR4 (AAR059C), UniProt Q00063, EC 4.2.3.1
  O-phospho-L-homoserine + H2O => L-threonine + phosphate [RHEA:10840]
  Cofactors: pyridoxal 5'-phosphate
  Function: Catalyzes the gamma-elimination of phosphate from L-phosphohomoserine and the beta-addition of water to produce L-threonine.
  Evidence for the pathway: by similarity
